MNXR112915: formate:quinone oxidoreductase

Reaction: CO2 + a quinol = Quinone + formate
Not balanced or not checked.
Compounds:
- CO2 (MNXM13; chebi:16526), CO2, charge 0, SMILES O=C=O
- a quinol (MNXM4100; metacycM:Reduced-Quinones), C6H2O2*4, charge 0, SMILES [*]C1=C([*])C(O)=C([*])C([*])=C1O
- Quinone (MNXM1776; keggC:C15602)
- formate (MNXM39; chebi:15740), CHO2, charge -1, SMILES [H]C(=O)[O-]
EC numbers: 1.17.5.3 (formate dehydrogenase-N)

The same reaction in each source database:
- KEGG R09494 (formate:quinone oxidoreductase): Formate + Quinone <=> CO2 + Hydroquinone
